spastic paraplegia 7
KEGG ortholog K09552
Symbol: SPG7
EC: 3.4.24.-

## Diseases
  Hereditary spastic paraplegia (H00266)

## Functional classification
  KEGG Orthology (KO) > Brite Hierarchies > Protein families: metabolism > Peptidases and inhibitors
  KEGG Orthology (KO) > Brite Hierarchies > Protein families: genetic information processing > Chaperones and folding catalysts
  Peptidases and inhibitors > Metallo peptidases > Family M41: FtsH endopeptidase family
  Chaperones and folding catalysts > Other chaperones and cochaperones > AAA proteases

## Genes in model organisms
  Homo sapiens (human): SPG7
  Mus musculus (house mouse): Spg7
  Drosophila melanogaster (fruit fly): Spg7
  Caenorhabditis elegans (nematode): ppgn-1
  Rattus norvegicus (rat): Spg7
  Danio rerio (zebrafish): spg7

## References
  van Gassen KL et al. Genotype-phenotype correlations in spastic paraplegia type 7: a study in a large Dutch cohort. Brain 135:2994-3004 (2012) doi:10.1093/brain/aws224
  Casari G et al. Spastic paraplegia and OXPHOS impairment caused by mutations in paraplegin, a nuclear-encoded mitochondrial metalloprotease. Cell 93:973-83 (1998) PMID:9635427
